JWS Online model obeyesekere1-user-3

 Edit

obeyesekere1

A model of cell cycle behavior dominated by kinetics of a pathway stimulated by growth factors.

  • MN Obeyesekere
  • SO Zimmerman
  • ES Tecarro
  • G Auchmuty
Bull. Math. Biol. 1999; 61 (5): 917-934
Abstract
A modified version of a previously developed mathematical model [Obeyesekere et al., Cell Prolif. (1997)] of the G1-phase of the cell cycle is presented. This model describes the regulation of the G1-phase that includes the interactions of the nuclear proteins, RB, cyclin E, cyclin D, cdk2, cdk4 and E2F. The effects of the growth factors on cyclin D synthesis under saturated or unsaturated growth factor conditions are investigated based on this model. The solutions to this model (a system of nonlinear ordinary differential equations) are discussed with respect to existing experiments. Predictions based on mathematical analysis of this model are presented. In particular, results are presented on the existence of two stable solutions, i.e., bistability within the G1-phase. It is shown that this bistability exists under unsaturated growth factor concentration levels. This phenomenon is very noticeable if the efficiency of the signal transduction, initiated by the growth factors leading to cyclin D synthesis, is low. The biological significance of this result as well as possible experimental designs to test these predictions are presented.

Compartments (id, dimensions, size)
cell_1 cell 3.0 1.0
Species (id, initial quantity, compartment)
D_1 D 0.1 cell_1 (cell)
E2F_1 E2F 0.0 cell_1 (cell)
E_1 E 0.6 cell_1 (cell)
RP_1 RP 0.0 cell_1 (cell)
RS_1 RS 1.0 cell_1 (cell)
R_1 R 0.5 cell_1 (cell)
X_1 X 0.7 cell_1 (cell)

Reactions (id, equation, then rate law)
_1 cycD/CDK4 synthesis ∅ > D_1

aD_1 * (k_1 * GF_1 / (1 + k_1 * GF_1))
_7 pRB/E2F complex deassociation via cycE/CDK2 RS_1 > ∅

pE_1 * RS_1 * E_1 / (qE_1 + RS_1 + E_1)
cycECDK2degradation_1 cycE/CDK2 degradation E_1 > ∅

dE_1 * X_1 * E_1
cyclebreak_1 cycle break X_1 > ∅

dX_1 * X_1
cycleprogression_1 cycle progression ∅ > X_1

aX_1 * E_1 + f_1 * E2F_1 + g_1 * pow(X_1, 2) * E_1
cyclinCDK4degradation_1 cycD/CDK4 degradation D_1 > ∅

dD_1 * E_1 * D_1
cyclin_1 cycE/CDK2 synthesis ∅ > E_1

aE_1 * (1 + af_1 * E2F_1)
pRBE2Fcomplexassociation_1 pRB/E2F complex association R_1 > RS_1

pS_1 * E2F_1 * R_1
pRBE2FcomplexdeassociationviacycDCDK4_1 pRB/E2F complex deassociation via cycD/CDK4 RS_1 > ∅

pD_1 * RS_1 * D_1 / (qD_1 + RS_1 + D_1)
pRBpdephosphorylation_1 pRB-p dephosphorilation ∅ > R_1

pX_1 * RP_1 * X_1 / (qX_1 + RP_1 + X_1)

Global parameters

Id Value
GF_1 6.3
RT_1 2.5
aD_1 0.4
aE_1 0.16
aX_1 0.08
af_1 0.9
dD_1 0.4
dE_1 0.2
dX_1 1.04
f_1 0.2
g_1 0.528
k_1 0.05
pD_1 0.48
pE_1 0.096
pS_1 0.6
pX_1 0.48
qD_1 0.6
qE_1 0.6
qX_1 0.8
theta_1 1.5
unpho_RB 0.0

Local parameters

Id Value Reaction

Assignment rules

E2F_1 = theta_1 - RS_1
RP_1 = RT_1 - RS_1 - R_1
unpho_RB = R_1 + RS_1

Rate rules

Algebraic rules

Trigger Assignments